Reaction: O2 + ent-Sandaracopimaradiene + NADPH + H+ <-> H2O + ent-Sandaracopimaradien-3beta-ol + NADP+ (SABIO-RK)

Oryza sativa: ent-sandaracopimaradiene 3-hydroxylase (EC 1.14.14.70), CYP701A8 (Q0DBF4). Source: CYP701A8: a rice ent-kaurene oxidase paralog diverted to more specialized diterpenoid metabolism (PMID 22247270).
  O2 + H+ + ent-Sandaracopimaradiene + NADPH => H2O + ent-Sandaracopimaradien-3beta-ol + NADP+; rate law Michaelis-Menten; recombinant; pH 7.2; concentration(unknown compound) 2.2e-10 M, kcat 0.013 ± 0.001 s^-1, concentration(ent-Sandaracopimaradiene) 8e-07 to 0.000196 M, Km(ent-Sandaracopimaradiene) 2.3e-06 ± 8e-07 M, kcat/Km(ent-Sandaracopimaradiene) 6000 M^-1 s^-1